Reaction: 4 H(+) + ADP + Glutathionylspermine + phosphate = ATP + spermine + glutathione
Mass and charge balanced.

The same reaction in each source database:
- KEGG: ATP + Glutathione + Spermine <=> ADP + Orthophosphate + Glutathionylspermine
- ModelSEED: ATP + GSH + Spermine = ADP + Phosphate + H+ + Glutathionylspermine

Names: glutathione:spermine ligase (ADP-forming); R08352; trypanothione synthase
EC numbers: 6.3.1.9 (trypanothione synthase)
Source identifiers: KEGG R08352, ModelSEED rxn12042
MetaNetX MNXR111901
